Text mining of the figure suggests these Homo sapiens genes: ABCA1, SCAP, LDLR

Caption: Schematic representation of the outlined hypothesis. High-glucose PDS upregulated the expression of α-SMA and collagen I, and rapamycin significantly inhibited high-glucose PDS-induced ECM accumulation in the peritoneum, which manifested as decreased expression levels of α-SMA and collagen I. These effects correlated with a decrease in the LDLr-mediated lipid influx mechanism, which was mediated through downregulation of SREBP-2 and SCAP expression levels, as well as an increase in the ABCA1-mediated lipid efflux pathway, which was mediated through the upregulation of LXRα and PPARα expression levels. Overall, rapamycin showed an obvious protective effect against high-glucose PDS-induced PF, which was partly due to restoration of lipid homeostasis in PMCs. Abbreviations: α-SMA, alpha-smooth muscle actin; LDLr, low density lipoprotein receptor; SREBP-2, sterol regulatory element-binding protein-2; SCAP, SREBP cleavage activating protein; ABCA1, adenosine triphosphate-binding cassette transporter A1; LXRα, liver X receptor alpha; PPARα, peroxisome-proliferator activated receptor alpha.
Paper: Rapamycin inhibits peritoneal fibrosis by modifying lipid homeostasis in the peritoneum. Jing Liu, et al. Am J Transl Res. 2019;11(3):1473-1485. PMC6456554, F7
Pathway figure: Schematic representation of the outlined hypothesis
